Pathway figure: Exogenous fatty acids inhibit fatty acid synthesis by competing with endogenously generated substrates for phospholipid synthesis in Escherichia coli
Paper: Exogenous fatty acids inhibit fatty acid synthesis by competing with endogenously generated substrates for phospholipid synthesis in Escherichia coli
. Stefan Pieter Hendrik van den Berg, et al. FEBS Lett. 2024 Dec 30;599(5). PMC11891403, F6
Possible Homo sapiens genes, matched automatically to the figure's text: FADD, ACY1, LPA

Caption: The conserved intersections of fatty acid synthesis, exogenous fatty acid incorporation, and phospholipid synthesis pathways potentially enable exogenous fatty acids to inhibit de novo fatty acid synthesis in diverse bacteria
